Organism: Aspergillus nidulans (strain FGSC A4 / ATCC 38163 / CBS 112.46 / NRRL 194 / M139) (Emericella nidulans)

Member: Nonribosomal peptide synthetase easA, gene easA, UniProt C8VPS9, EC 6.3.2.-
  Function: Nonribosomal peptide synthetase; part of the gene cluster that mediates the biosynthesis of emericellamides, secondary metabolites acting as antibiotics (PubMed:18559263). The biosynthesis of emericellamides initiates from the highly reducing polyketide synthase easB which catalyzes the formation of the linear polyketide chain (PubMed:18559263). EasB produces several polyketides that can be further processed by the downstream enzymes (PubMed:18559263). The polyketides are released from easB as linear polyketide carboxylic acids, which are converted to CoA thioesters by the acyl-CoA ligase easD (PubMed:18559263). The substrates are then loaded onto the acyltransferase easC, which shuttles them to the first thiolation (T) domain of the nonribosomal peptide synthetase easA (PubMed:18559263). EasA then performs condensation of the polyketides with one glycine, two alanine, one valine and one leucine residues (PubMed:18559263). A last step of cyclization leads to the production of emericellamides (PubMed:18559263).
  Evidence for the pathway: experimental (PMID:18559263)
Member: Highly reducing polyketide synthase easB, gene easB, UniProt Q5BA83, EC 2.3.1.-
  Function: Polyketide synthase; part of the gene cluster that mediates the biosynthesis of emericellamides, secondary metabolites acting as antibiotics (PubMed:18559263). The biosynthesis of emericellamides initiates from the highly reducing polyketide synthase easB which catalyzes the formation of the linear polyketide chain (PubMed:18559263). EasB produces several polyketides that can be further processed by the downstream enzymes (PubMed:18559263). The polyketides are released from easB as linear polyketide carboxylic acids, which are converted to CoA thioesters by the acyl-CoA ligase easD (PubMed:18559263). The substrates are then loaded onto the acyltransferase easC, which shuttles them to the first thiolation (T) domain of the nonribosomal peptide synthetase easA (PubMed:18559263). EasA then performs condensation of the polyketides with one glycine, two alanine, one valine and one leucine residues (PubMed:18559263). A last step of cyclization leads to the production of emericellamides (PubMed:18559263).
  Evidence for the pathway: experimental (PMID:18559263)
Member: Acyltransferase easC, gene easC, UniProt C8VPT2, EC 2.3.1.-
  Function: Acyltransferase; part of the gene cluster that mediates the biosynthesis of emericellamides, secondary metabolites acting as antibiotics (PubMed:18559263). The biosynthesis of emericellamides initiates from the highly reducing polyketide synthase easB which catalyzes the formation of the linear polyketide chain (PubMed:18559263). EasB produces several polyketides that can be further processed by the downstream enzymes (PubMed:18559263). The polyketides are released from easB as linear polyketide carboxylic acids, which are converted to CoA thioesters by the acyl-CoA ligase easD (PubMed:18559263). The substrates are then loaded onto the acyltransferase easC, which shuttles them to the first thiolation (T) domain of the nonribosomal peptide synthetase easA (PubMed:18559263). EasA then performs condensation of the polyketides with one glycine, two alanine, one valine and one leucine residues (PubMed:18559263). A last step of cyclization leads to the production of emericellamides (PubMed:18559263).
  Evidence for the pathway: experimental (PMID:18559263)
Member: Acyl-CoA ligase easD, gene easD, UniProt Q5BA81, EC 6.2.1.-
  Function: Acyl-CoA ligase; part of the gene cluster that mediates the biosynthesis of emericellamides, secondary metabolites acting as antibiotics (PubMed:18559263). The biosynthesis of emericellamides initiates from the highly reducing polyketide synthase easB which catalyzes the formation of the linear polyketide chain (PubMed:18559263). EasB produces several polyketides that can be further processed by the downstream enzymes (PubMed:18559263). The polyketides are released from easB as linear polyketide carboxylic acids, which are converted to CoA thioesters by the acyl-CoA ligase easD (PubMed:18559263). The substrates are then loaded onto the acyltransferase easC, which shuttles them to the first thiolation (T) domain of the nonribosomal peptide synthetase easA (PubMed:18559263). EasA then performs condensation of the polyketides with one glycine, two alanine, one valine and one leucine residues (PubMed:18559263). A last step of cyclization leads to the production of emericellamides (PubMed:18559263).
  Evidence for the pathway: experimental (PMID:18559263)

Pathway: Antibiotic biosynthesis in Aspergillus nidulans (strain FGSC A4 / ATCC 38163 / CBS 112.46 / NRRL 194 / M139) (Emericella nidulans).
